Geranyl-hydroxybenzoate <=> Geranylhydroquinone
KEGG reaction R09041

Equation
Geranyl-hydroxybenzoate <=> Geranylhydroquinone

Compounds
  Geranylhydroquinone (C10793, C16H22O2)
  Geranyl-hydroxybenzoate (C18131, C17H22O3)

Substrate-product pairs
  Geranylhydroquinone / Geranyl-hydroxybenzoate (RC00115)

Pathways
  Ubiquinone and other terpenoid-quinone biosynthesis (map00130)
  Biosynthesis of secondary metabolites (map01110)
